Organism: Bos taurus
Type: enzyme
General function: Involved in hydrolase activity

Associated metabolites
Zinc

Protein: HDAC6 protein (gene HDAC6, UniProt A5PJZ7, BMDBP02330)